Organism: Mycolicibacterium paratuberculosis (strain ATCC BAA-968 / K-10) (Mycobacterium paratuberculosis)

Sub-pathway: L-isoleucine from 2-oxobutanoate
Step 2 of 4: Ketol-acid reductoisomerase (NADP(+)), gene ilvC (MAP_3036c), UniProt Q73VH7, EC 1.1.1.86
  (2R)-2,3-dihydroxy-3-methylbutanoate + NADP(+) = (2S)-2-acetolactate + NADPH + H(+) [RHEA:22068]
  (2R,3R)-2,3-dihydroxy-3-methylpentanoate + NADP(+) = (S)-2-ethyl-2-hydroxy-3-oxobutanoate + NADPH + H(+) [RHEA:13493]
  Cofactors: Mg(2+)
  Evidence for the pathway: by sequence model
Step 3 of 4: Dihydroxy-acid dehydratase, gene ilvD (MAP_3631c), UniProt Q73TT7, EC 4.2.1.9
  (2R)-2,3-dihydroxy-3-methylbutanoate => 3-methyl-2-oxobutanoate + H2O [RHEA:24809]
  (2R,3R)-2,3-dihydroxy-3-methylpentanoate => (S)-3-methyl-2-oxopentanoate + H2O [RHEA:27694]
  Cofactors: [2Fe-2S] cluster, Mg(2+)
  Evidence for the pathway: by sequence model

Pathway: L-isoleucine biosynthesis (amino-acid biosynthesis) in Mycolicibacterium paratuberculosis (strain ATCC BAA-968 / K-10) (Mycobacterium paratuberculosis).
